Comprehensive Review on Neuroimmunology: Insights from Multiple Sclerosis to Future Therapeutic Developments
A Comprehensive Review on Neuroimmunology: Insights from Multiple Sclerosis to Future Therapeutic Developments. Lucian Eva, et al. Biomedicines. 2023 Sep;11(9):2489. PMC10526343, F1

The immunopathogenic model of multiple sclerosis (MS) posits that a confluence of genetic and environmental variables, including viral infections, bacterial exposure, and superantigens, synergistically contribute to the heightened activation of myelin-reactive T cells within the circulatory system of individuals afflicted with MS. This phenomenon is further exacerbated by the elevated expression of endothelial adhesion molecules, namely intercellular adhesion molecule-1 (ICAM-1) and vascular cell adhesion molecule-1 (VCAM-1), which facilitate the translocation of T cells into the central nervous system (CNS). The motility of these T cells is augmented by chemokines and the synthesis of matrix metalloproteinases, which enzymatically degrade extracellular matrix proteins to smooth the migration pathway. This collectively culminates in the T cells’ successful transgression of the blood–brain barrier (BBB). Upon entry into the CNS, T cells become activated via interactions with antigen-presenting cells, initiating the release of pro-inflammatory and cytotoxic mediators. These substances inflict tissue damage and compromise the integrity of the myelin sheath through several mechanisms, including cytokine-mediated injury, antibody-mediated phagocytosis of myelin antigens by macrophages, complement system activation, and direct cellular damage mediated by CD4+ and CD8+ T cells. Regulatory changes at the transcriptional level, instigated by cytokines such as tumor necrosis factor-alpha (TNF-α) and interleukin-1 (IL-1), lead to the upregulation of VCAM-1 in endothelial cells. Notably, the integrin very late antigen-4 (VLA-4) does not bind to its designated ligands, including VCAM-1 and fibronectin, unless activated by chemotactic agents or additional stimuli, often synthesized by endothelial cells or other cellular entities at the site of inflammation. One such activating chemokine is stromal cell-derived factor-1 (SDF-1). ICAM-1, a type of intercellular adhesion molecule, is constitutively present in nominal concentrations on leukocytes and endothelial cells. In response to cytokine stimulation, however, these concentrations markedly escalate. ICAM-1 serves as a ligand for lymphocyte function-associated antigen-1 (LFA-1), an integrin present in leukocytes. LFA-1 plays a pivotal role in leukocyte emigration, facilitating their egress from the bloodstream and entry into tissues. Moreover, LFA-1 partakes in the processes of cytotoxic T-cell-mediated and antibody-mediated cellular destruction, enacted by granulocytes and monocytes. The mechanism governing T-lymphocyte infiltration into the CNS is explicable via the elevated expression of adhesion molecules on the endothelial cells constituting the BBB in MS cases. This assertion is further substantiated by the observation of these molecules on inflammatory cells such as macrophages and lymphocytes in MS lesions. It is a widely accepted notion that cytokines released by Th1 cells, including interferon-gamma (IFN-γ) and TNF-beta (TNF-β), are capable of macrophage activation, subsequently causing damage to oligodendrocytes and leading to pathologic alterations in myelination.

Text mining of the figure suggests these Homo sapiens genes: CD4, VCAM1, APC, HLA-DRB1
